A scenario is the conversion of a defined substrate into a defined product. Each reaction list is pooled over the scenarios named above it and their alternative paths, so a single conversion may use only some of its reactions.

Scenarios: Cinnamate to Dihydroxycinnamate; Phenylpropanoate to Dihydroxyphenylpropanoate
  NADH + O2 + H+ + Phenylpropanoate => NAD + cis-3-(3-carboxyethyl)-3,5-cyclohexadiene-1,2-diol (EC 1.14.12.19)
  NAD + cis-3-(3-carboxyethyl)-3,5-cyclohexadiene-1,2-diol => NADH + H+ + 2,3-Dihydroxyphenylpropanoate (EC 1.3.1.87)
  NADH + O2 + H+ + (E)-Cinnamate => NAD + cis-3-(3-Carboxyethenyl)-3,5-cyclohexadiene-1,2-diol (EC 1.14.12.19)
  NAD + cis-3-(3-Carboxyethenyl)-3,5-cyclohexadiene-1,2-diol => NADH + H+ + 2,3-dihydroxicinnamic acid (EC 1.3.1.87)

The SEED subsystem above is Phenylpropionate Degradation.